Flonicamid: biotransformation pathway (enviPath, EAWAG-SOIL)

After 30d, flonicamid (pyridyl label) is highly mineralised in soil (47 - 56.6 %) and unextractable RA is in the range 29.6 - 43.3 %. Degradation involves hydrolosis of the amide bond to give TFNA = nicotinic acid derivative (max. 12.2 - 36.4 % after 1 - 3 d) and then hydroxylation of the pyridyl ring to give TFNA-OH (max. 12.1 - 21.3 % after 2 - 7 d). Another pathway involves hydrolosis of the cyano group to give TFNG-AM = amide derivative of flonicamid (max. 7.8 - 10.2 % after 0.33 - 2 d) and then oxidation to TFNG = acid derivative of flonicamid (< 3.9 %, no tendency to accumualte) which undergoes hydrolosis of the amide bond to give TFNA-AM = nicotinamide derivative (max. 7.6 % after 7d, minor pathway) or TFNA (major pathway). The study on degradation of TFNA-AM shows that little amounts of TFNA and TFNA-OH are derived from this metabolite.